MNXR146882: Pyruvate oxidase

Reaction: CO2 (MNXM13) + acetyl phosphate (MNXM280) + H2O2 (MNXM732620) = H(+) (MNXM1) + pyruvate (MNXM23) + O2 (MNXM735438) + phosphate (MNXM9)
Mass and charge balanced.
Compounds:
- CO2 (MNXM13; chebi:16526), CO2, charge 0, SMILES O=C=O
- acetyl phosphate (MNXM280; chebi:22191), C2H3O5P, charge -2, SMILES CC(=O)OP(=O)([O-])[O-]
- H2O2 (MNXM732620; chebi:16240), H2O2, charge 0, SMILES [H]OO[H]
- H(+) (MNXM1; mnx:PROTON), H, charge 1, SMILES [H+]
- pyruvate (MNXM23; chebi:15361), C3H3O3, charge -1, SMILES CC(=O)C(=O)[O-]
- O2 (MNXM735438; chebi:15379), O2, charge 0, SMILES O=O
- phosphate (MNXM9; chebi:43474), HO4P, charge -2, SMILES [H]OP(=O)([O-])[O-]
EC numbers: 1.2.3.3 (pyruvate oxidase)

The same reaction in each source database:
- BiGG PYROX_1 (Pyruvate oxidase): Acetyl phosphate + CO2 CO2 + Hydrogen peroxide = H+ + O2 O2 + Phosphate + Pyruvate
- KEGG R00207 (pyruvate:oxygen 2-oxidoreductase (phosphorylating)): Pyruvate + Orthophosphate + Oxygen <=> Acetyl phosphate + Hydrogen peroxide + CO2
- MetaCyc 1.2.3.3-RXN: H+ + pyruvate + phosphate + dioxygen => acetyl phosphate + CO2 + hydrogen peroxide
- Rhea 20848: pyruvate + phosphate + O2 + H(+) = acetyl phosphate + H2O2 + CO2
- SABIO-RK 167: Pyruvate + Phosphate + O2 = CO2 + Acetyl phosphate + H2O2
- ModelSEED rxn00152 (Pyruvate:oxygen 2-oxidoreductase (phosphorylating); R00207; phosphate-dependent pyruvate oxidase; pyruvate oxidase; pyruvate:oxygen 2-oxidoreductase (phosphorylating); pyruvic oxidase): O2 + Phosphate + Pyruvate + H+ = CO2 + H2O2 + Acetylphosphate
- VMH PYROX: O2 + h + hydrogenphosphate + Pyruvate => Hydrogen peroxide + Carbon dioxide + Acetyl phosphate
